relt
Organism: Homo sapiens
Source: HGNC, functional category of intercellular communication
Parent category: receptor

Members (3):
1. RELL1, RELL2, RELT